Compound: Epigallocatechin-(4beta->8)-epicatechin-3-O-gallate ester
KEGG compound C10223

[Properties]
  Formula: C37H30O17
  Exact mass: 746.1483
  Mol weight: 746.62

[Classification]
  Lipids > PK  Polyketides > PK12 Flavonoids > PK1203 Proanthocyanidins
  Phytochemical compounds > Flavonoids > Complex flavonoids > Proanthocyanidins

[Cross-references]
  CAS: 126715-82-0
  PubChem: 12409
  LIPIDMAPS: LMPK12030008
  KNApSAcK: C00002919
  NIKKAJI: J895.720G
